# The Plantaricin JK (Plantaricin JK) Family (TC 1.C.30)

Transporter Classification Database family. Class 1: Channels/Pores; subclass 1.C: Pore-Forming Toxins (Proteins and Peptides). Superfamily: JK Bacterial Bacteriocin (BB) Superfamily.

Many organisms synthesize proteins (or peptides) which are degraded to relatively small hydrophobic or amphipathic, bioactive peptides. These peptides exhibit antibiotic, fungicidal, virucidal, hemolytic and/or tumoricidal activities by interacting with membranes and forming transmembrane channels that allow the free flow of electrolytes, metabolites and water across the phospholipid bilayers. Most of these peptides appear to function in biological warfare. There are many designations given to these bioactive peptides. They include the magainins, cecropins, melittins, defensins, bacteriocidins, etc. The proteins in each family within this functional superfamily are homologous, but they exhibit little or no significant sequence similarity with members of the other families. Thus, each family may have evolved independently. However, certain common structural features observed between members of distinct families suggest that at least some of these families share a common ancestry.

The generalized transport reaction catalyzed by channel-forming amphipathic peptides is:

small solutes, electrolytes and water (in) small solutes, electrolytes and water (out).

Bacteriocins are bacterially produced peptide antibiotics with the ability to kill a limited range of bacteria, usually but not always those that are closely related to the producer bacterium. Many of them exhibit structural features typical of members of the eukaryotic channel-forming amphipathic peptides. That is, they are usually synthesized as small precursor proteins or peptides which are processed with proteolytic elimination of their N-terminal leader sequences, and the resultant mature peptides form one, two or more putative amphipathic transmembrane α-helical spanners (TMSs). For those with two TMSs, a characteristic hinge region that separates the two putative transmembrane segments is usually observed. A similar structural arrangement occurs in the two-TMS Cecropin A proteins (TC #1.C.17).

Many bacteriocins are encoded in operons that also encode an immunity protein and an ABC transport system (TC #3.A.1) with a protease domain at the N-terminus. The ABC systems export the bacteriocins while the protease domains cleave the N-terminal leader sequence. A few bacteriocins are exported by the type II general secretory pathway rather than by ABC-type export systems. In some cases, expression of the bacteriocin-encoding operon is induced by a bacteriocin-like peptide which acts in conjunction with a two component sensor kinase-response regulator to effect induction.

IIb, Poration complexes requiring two peptides for activity.

Many bacteriocins have been identified in addition to those tabulated in the TC system, but those listed are among the best characterized, with respect to evidence for channel formation in target bacterial membranes. Class III and IV bacteriocins (Klaenhammer, 1993) are large heat-labile proteins that function by mechanisms unrelated to those of the bacteriocins listed here.